A drug group

Class
* Cardiovascular agent
* DG01925  Renin-angiotensin system inhibitor
* DG01501  Angiotensin-converting enzyme inhibitor
* DG03231  Antihypertensive
* DG01501  Angiotensin-converting enzyme inhibitor

This drug group is Quinapril.
KEGG drug group DG00338

Members
* D03752  Quinapril (INN)
* D00459  Quinapril hydrochloride (JP19/USP)  <US>

Comment
* ATC code: C09AA06
